EC 4.2.3.3, methylglyoxal synthase (SABIO-RK enzyme)
Other names: glycerone-phosphate phosphate-lyase (methylglyoxal-forming); methylglyoxal synthetase; glycerone-phosphate phospho-lyase
Class: Lyases > Carbon-oxygen lyases > Acting on phosphates

Reactions measured:
- Glycerone phosphate <-> Phosphate + Methylglyoxal